SLC49A4
Organism: Homo sapiens
Identifier: Q96SL1
Protein name: Solute carrier family 49 member 4

Regulation collected from pathway and interaction resources:
- AR (Androgen receptor) regulates transcription of SLC49A4 [HTRIdb; PMID 20610535]
- FOXP3 (Forkhead box protein P3) regulates transcription of SLC49A4 [HTRIdb; PMID 20554955]

Intercellular roles and location: cell surface, intracellular, receptor, transmembrane